A KEGG ortholog group

## Reactions catalysed
* (S)-Ureidoglycine + Glyoxylate <=> Glycine + Oxalureate (R10908)

## Pathways
* Purine metabolism (map00230)
* Metabolic pathways (map01100)

## Functional classification
* KEGG Orthology (KO) > Brite Hierarchies > Protein families: metabolism > Amino acid related enzymes
* Enzymes > 2. Transferases > 2.6  Transferring nitrogenous groups > 2.6.1  Transaminases > 2.6.1.112  this ortholog
* Amino acid related enzymes > Aminotransferase (transaminase) > Class V

Name of this ortholog: (S)-ureidoglycine---glyoxylate transaminase
KEGG ortholog K00839
Symbol: pucG
EC: 2.6.1.112

## Genes in model organisms
* Bacillus subtilis subsp. subtilis 168: pucG

## Cross-references
* COG: COG0075

## References
* Ramazzina I et al. An aminotransferase branch point connects purine catabolism to amino acid recycling. Nat Chem Biol 6:801-6 (2010) doi:10.1038/nchembio.445
